Ortholog: multidrug efflux pump
KEGG ortholog K18324
Symbol: acrD

[Pathways]
- Two-component system (map02020)

[Functional classification]
- KEGG Orthology (KO) > Brite Hierarchies > Protein families: signaling and cellular processes > Transporters
- Transporters > Other transporters > Electrochemical potential-driven transporters

[Genes in model organisms]
- Escherichia coli K-12 MG1655: acrD

[Cross-references]
- COG: COG0841
- TC: 2.A.6.2.7

[References]
- Nishino K et al. Regulation of multidrug efflux systems involved in multidrug and metal resistance of Salmonella enterica serovar Typhimurium. J Bacteriol 189:9066-75 (2007) doi:10.1128/JB.01045-07
- Aires JR and Nikaido H. Aminoglycosides are captured from both periplasm and cytoplasm by the AcrD multidrug efflux transporter of Escherichia coli. J Bacteriol 187:1923-9 (2005) doi:10.1128/JB.187.6.1923-1929.2005
- Rosenberg EY et al. AcrD of Escherichia coli is an aminoglycoside efflux pump. J Bacteriol 182:1754-6 (2000) doi:10.1128/JB.182.6.1754-1756.2000
